Pathway: cyclopentanol degradation
Organism: Comamonas testosteroni (Pseudomonas testosteroni)

Class: Alcohol metabolism

Sub-pathway: 5-valerolactone from cyclopentanol
Step 1 of 2: Cyclopentanol dehydrogenase, gene cpnA, UniProt Q937L4, EC 1.1.1.163, 1.1.1.245
  cyclopentanol + NAD(+) = cyclopentanone + NADH + H(+) [RHEA:11728]
  cyclohexanol + NAD(+) = cyclohexanone + NADH + H(+) [RHEA:10044] PMID:12588297
  Function: Catalyzes the oxidation of cyclopentanol to cyclopentanone and cyclohexanol to cyclohexanone.
